Regulon: PdxR2 regulon
Organism: Citrobacter koseri ATCC BAA-895
Source: RegPrecise 3
Regulator type: Transcription factor
Size: 4 genes in 2 operons
Method: comparative genomics reconstruction; positions are relative to the first gene's start codon
Biological process: Pyridoxine/pyridoxal homeostasis
Effector: Pyridoxal-5-phosphate
Regulator family: GntR/MocR
Regulator locus tag: CKO_00371
Regulog: PdxR2 - Enterobacteriales

Regulated operons:
Operon pdxR2-COG0518
  Sites: ATCGTCATATGCTAAA at -39 (score 4.9); TTTGTCATAGGTCAAT at -17 (score 5.6)
  pdxR2 (CKO_00371): Predicted transcriptional regulator of pyridoxine metabolism, GntR/MocR family
  COG0518 (CKO_00370): Putative glutamine amidotransferase-like protein
Operon pdxK-pdxZ
  Sites: ATTGACCTATGACAAA at -81 (score 5.6); TTTAGCATATGACGAT at -59 (score 4.9)
  pdxK (CKO_00372): Pyridoxal kinase (EC 2.7.1.35)
  pdxZ (CKO_00373): Short hypothetical protein in pyridoxine metabolism
